# annexin A7/11
KEGG ortholog K17095
Symbol: ANXA7_11

## Pathways
* Amyotrophic lateral sclerosis (map05014)

## Diseases
* Amyotrophic lateral sclerosis (ALS) (H00058)

## Functional classification
* KEGG Orthology (KO) > Brite Hierarchies > Protein families: signaling and cellular processes > Secretion system
* KEGG Orthology (KO) > Brite Hierarchies > Protein families: signaling and cellular processes > Exosome
* Secretion system > Sec (secretion) system > Eukaryotic Sec-SRP protein
* Exosome > Exosomal proteins > Exosomal proteins of haemopoietic cells  (B-cell, T-cell, DC-cell, reticulocyte, and mast cell)
* Exosome > Exosomal proteins > Exosomal proteins of other body fluids (saliva and urine)
* Exosome > Exosomal proteins > Exosomal proteins of colorectal cancer cells
* Exosome > Exosomal proteins > Exosomal proteins of bladder cancer cells

## Genes in model organisms
* Homo sapiens (human): ANXA7, ANXA11
* Mus musculus (house mouse): Anxa11, Anxa7
* Drosophila melanogaster (fruit fly): AnxB9, AnxB10, AnxB11
* Caenorhabditis elegans (nematode): nex-2
* Rattus norvegicus (rat): Anxa7, Anxa11
* Danio rerio (zebrafish): anxa11b, anxa11a

## Cross-references
* GO: 0005544
* TC: 1.A.31.1.1 1.A.31.1.6 3.A.5.9

## References
* Verzili D et al. The sorcin-annexin VII calcium-dependent interaction requires the sorcin N-terminal domain. FEBS Lett 471:197-200 (2000) doi:10.1016/S0014-5793(00)01396-X
* Tomas A et al. Annexin 11 is required for midbody formation and completion of the terminal phase of cytokinesis. J Cell Biol 165:813-22 (2004) doi:10.1083/jcb.200311054
* Burns AL et al. Calcium channel activity of purified human synexin and structure of the human synexin gene. Proc Natl Acad Sci U S A 86:3798-802 (1989) PMID:2542947
